Reaction: Apelin-13 + H2O = Apelin (1-12) + L-phenylalanine
Mass and charge balanced.
Compounds:
- Apelin-13 (MNXM1105086; biggM:CE2917), C69H114N23O16S, charge 3, SMILES CSCC[C@@H](NC(=O)[C@H]1CCCN1C(=O)CNC(=O)[C@@H](CCCC[NH3+])NC(=O)[C@H](CC1=CN=CN1)NC(=O)[C@H](CO)NC(=O)[C@H](CC(C)C)NC(=O)[C@H](CCC[NH+]=C(N)N)NC(=O)[C@H]1CCCN1C(=O)[C@H](CCC[NH+]=C(N)N)NC(=O)[C@@H]([NH3+])CCC(N)=O)C(=O)N1CCC[C@H]1C(=O)N[C@H](CC1=CC=CC=C1)C(=O)[O-]
- H2O (WATER; mnx:WATER), H2O, charge 0, SMILES [H]O[H]
- Apelin (1-12) (MNXM1107838; biggM:CE4724), C60H105N22O15S, charge 3, SMILES CSCC[C@@H]([NH+]=C([O-])[C@@H]1CCCN1C(=O)C[NH+]=C([O-])[C@@H](CCCC[NH3+])[NH+]=C([O-])[C@H](CC1=C[NH+]=CN1)[NH+]=C([O-])[C@@H](C[O-])[NH+]=C([O-])[C@H](CC(C)C)[NH+]=C([O-])[C@@H](CCCNC(N)=[NH2+])[NH+]=C([O-])[C@@H]1CCCN1C(=O)[C@H](CCCNC(N)=[NH2+])[NH+]=C([O-])[C@H]([NH3+])CCC(=[NH2+])[O-])C(=O)N1CCC[C@@H]1C(=O)[O-]
- L-phenylalanine (MNXM741664; chebi:58095), C9H11NO2, charge 0, SMILES [NH3+][C@@H](CC1=CC=CC=C1)C(=O)[O-]

The same reaction in each source database:
- BiGG: L-Phenylalanine + Apelin (1-12) = H2O H2O + Apelin-13

Names: RE0938

Source identifiers: BiGG RE0938C, BiGG RE0938E
MetaNetX MNXR103494
